MNXR204846: reaction in the MetaNetX namespace

Reaction: diphosphate + fluvastatin-CoA form + AMP = (3R,5S)-fluvastatin + ATP + CoA
Not balanced or not checked.

The same reaction in each source database:
- VMH FVSCOAhc: ATP + Coenzyme A + fluvastatin => AMP + Diphosphate + fluvastatin-CoA form
